L-isoleucine biosynthesis in Azorhizobium caulinodans (strain ATCC 43989 / DSM 5975 / JCM 20966 / LMG 6465 / NBRC 14845 / NCIMB 13405 / ORS 571)

Class: Amino-acid biosynthesis

Sub-pathway: L-isoleucine from 2-oxobutanoate
Step 2 of 4: Ketol-acid reductoisomerase (NADP(+)), gene ilvC (AZC_2374), UniProt A8I679, EC 1.1.1.86
  (2R)-2,3-dihydroxy-3-methylbutanoate + NADP(+) = (2S)-2-acetolactate + NADPH + H(+) [RHEA:22068]
  (2R,3R)-2,3-dihydroxy-3-methylpentanoate + NADP(+) = (S)-2-ethyl-2-hydroxy-3-oxobutanoate + NADPH + H(+) [RHEA:13493]
  Cofactors: Mg(2+)
  Function: Involved in the biosynthesis of branched-chain amino acids (BCAA). Catalyzes an alkyl-migration followed by a ketol-acid reduction of (S)-2-acetolactate (S2AL) to yield (R)-2,3-dihydroxy-isovalerate. In the isomerase reaction, S2AL is rearranged via a Mg-dependent methyl migration to produce 3-hydroxy-3-methyl-2-ketobutyrate (HMKB). In the reductase reaction, this 2-ketoacid undergoes a metal-dependent reduction by NADPH to yield (R)-2,3-dihydroxy-isovalerate.
  Evidence for the pathway: by sequence model
Step 3 of 4: Dihydroxy-acid dehydratase, gene ilvD (AZC_3530), UniProt A8IES7, EC 4.2.1.9
  (2R)-2,3-dihydroxy-3-methylbutanoate => 3-methyl-2-oxobutanoate + H2O [RHEA:24809]
  (2R,3R)-2,3-dihydroxy-3-methylpentanoate => (S)-3-methyl-2-oxopentanoate + H2O [RHEA:27694]
  Cofactors: [2Fe-2S] cluster, Mg(2+)
  Evidence for the pathway: by sequence model
